Phospholipid metabolism in Helicobacter pylori (strain ATCC 700392 / 26695) (Campylobacter pylori)

Class: Lipid metabolism

Member: Phosphate acyltransferase, gene plsX (HP_0201), UniProt O24993, EC 2.3.1.274
  a fatty acyl-[ACP] + phosphate = an acyl phosphate + holo-[ACP] [RHEA:42292]
  Location: Cytoplasm
  Function: Catalyzes the reversible formation of acyl-phosphate (acyl-PO(4)) from acyl-[acyl-carrier-protein] (acyl-ACP). This enzyme utilizes acyl-ACP as fatty acyl donor, but not acyl-CoA.
  Evidence for the pathway: by sequence model
Member: Glycerol-3-phosphate acyltransferase, gene plsY (HP_1509), UniProt O26039, EC 2.3.1.275
  an acyl phosphate + sn-glycerol 3-phosphate = a 1-acyl-sn-glycero-3-phosphate + phosphate [RHEA:34075]
  Location: Cell inner membrane; Multi-pass membrane protein
  Evidence for the pathway: by sequence model
